2-(2-hydroxybiphenyl-3-yl)-1H-indole-5-carboxamidine
Homo sapiens, Comparative Toxicogenomics Database, MeSH C433826

Interactions in context:
- 2-(2-hydroxybiphenyl-3-yl)-1H-indole-5-carboxamidine binds to and results in decreased activity of F10 protein (PMID 11495587)
- 2-(2-hydroxybiphenyl-3-yl)-1H-indole-5-carboxamidine binds to and results in decreased activity of PLAU protein (PMID 11495587)
